Relt (MGI:MGI:2443373)
GO-CAM causal activity model. Organism: Mus musculus.

Annotated activities:
- Relt acts causally upstream of or within programmed cell death [automatically integrated combinatorial: PMID 12819136]